MNXR202239: L-fucono-1,5-lactonase

Reaction: L-fucono-1,4-lactone (MNXM1370134) + H2O (WATER) = H(+) (MNXM1) + L-fuconate (MNXM736561)
Mass and charge balanced.
Compounds:
- L-fucono-1,4-lactone (MNXM1370134; chebi:189082), C6H10O5, charge 0, SMILES C[C@H](O)[C@H]1OC(=O)[C@@H](O)[C@@H]1O
- H2O (WATER; mnx:WATER), H2O, charge 0, SMILES [H]O[H]
- H(+) (MNXM1; mnx:PROTON), H, charge 1, SMILES [H+]
- L-fuconate (MNXM736561; chebi:21291), C6H11O6, charge -1, SMILES C[C@H](O)[C@@H](O)[C@@H](O)[C@H](O)C(=O)[O-]
EC numbers: 3.1.1.120 (L-fucono-1,5-lactonase)

The same reaction in each source database:
- MetaCyc RXN-22639: L-fucono-1,4-lactone + H2O => L-fuconate + H+
- Rhea 75223: L-fucono-1,4-lactone + H2O = L-fuconate + H(+)
